Atenolol
Rattus norvegicus, Comparative Toxicogenomics Database, MeSH D001262

Atenolol binds to protein:
- Adrb1, Adrb2 (PMID 11483288)

Atenolol results in decreased expression of mRNA:
- Adrb1 (PMID 17628611)
- Nppb (PMID 15969258)

Atenolol results in increased expression of protein:
- Gja1, Gja4 (PMID 16448880)

Atenolol results in decreased expression of protein:
- Ren (PMID 9300315)

Interactions in context:
- Atenolol binds to and results in decreased activity of ADRB1 protein (PMID 10894789, 11425575, 2897299)
- Atenolol inhibits the reaction [CGP 12177 binds to ADRB1 protein] (PMID 2462161)
- Atenolol inhibits the reaction [Dihydroalprenolol binds to ADRB1 protein] (PMID 2462161)
- Atenolol binds to and results in decreased activity of ADRB2 protein (PMID 11425575)
- Atenolol inhibits the reaction [CGP 12177 binds to ADRB2 protein] (PMID 2462161)
- Atenolol inhibits the reaction [Dihydroalprenolol binds to ADRB2 protein] (PMID 2462161)
- Atenolol inhibits the reaction [Apomorphine results in increased secretion of and results in increased activity of AMY1A protein] (PMID 21173550)
- Atenolol inhibits the reaction [Cisplatin results in increased secretion of and results in increased activity of AMY1A protein] (PMID 21173550)
- Atenolol inhibits the reaction [Isoproterenol results in increased secretion of and results in increased activity of AMY1A protein] (PMID 21173550)
- Atenolol inhibits the reaction [Lithium Chloride results in increased secretion of and results in increased activity of AMY1A protein] (PMID 21173550)
- Atenolol inhibits the reaction [Isoproterenol results in decreased activity of CAT protein] (PMID 22391854)
- Atenolol promotes the reaction [Quercetin inhibits the reaction [Isoproterenol results in decreased activity of CAT protein]] (PMID 22391854)
- Atenolol promotes the reaction [Thyroxine results in decreased expression of CAT protein] (PMID 2575990)
- Quercetin promotes the reaction [Atenolol inhibits the reaction [Isoproterenol results in decreased activity of CAT protein]] (PMID 22391854)
- Atenolol inhibits the reaction [Dopamine results in increased activity of G6PD protein] (PMID 1978808)
- Atenolol inhibits the reaction [Isoproterenol results in increased activity of G6PD protein] (PMID 1978808)
- [Atenolol co-treated with Doxazosin] results in decreased expression of NPPB mRNA (PMID 15969258)
- [Atenolol co-treated with Losartan co-treated with Doxazosin] results in decreased expression of NPPB mRNA (PMID 15969258)
- Atenolol inhibits the reaction [Isoproterenol results in increased expression of PTPN5 protein] (PMID 17623046)
- Atenolol inhibits the reaction [2-(4-(2-carboxyethyl)phenethylamino)-5'-N-ethylcarboxamidoadenosine results in increased expression of REN protein] (PMID 9300315)
- Atenolol inhibits the reaction [2-hexynyladenosine-5'-N-ethylcarboxamide results in increased expression of REN protein] (PMID 9300315)
- Atenolol promotes the reaction [Thyroxine results in decreased expression of SOD1 protein] (PMID 2575990)
- Atenolol inhibits the reaction [Thyroxine results in increased expression of SOD2 protein] (PMID 2575990)

Effects on cell and tissue processes:
- Atenolol inhibits the reaction [Norepinephrine results in increased apoptotic process], in Pulmonary Alveoli, Epithelial Cells, Cells, Cultured (PMID 11504689)
- [Atenolol results in decreased activity of ADRB1 protein] inhibits the reaction [Norepinephrine results in increased apoptotic process], in Heart, Endothelial Cells, Cells, Cultured (PMID 14732211)
- Atenolol results in decreased excitatory postsynaptic potential, in Somatosensory Cortex, Pyramidal Cells (PMID 8385746)
- Atenolol inhibits the reaction [Isoproterenol results in decreased glutathione biosynthetic process], in Heart (PMID 22391854)
- Atenolol promotes the reaction [Quercetin inhibits the reaction [Isoproterenol results in decreased glutathione biosynthetic process]], in Heart (PMID 22391854)
- Quercetin promotes the reaction [Atenolol inhibits the reaction [Isoproterenol results in decreased glutathione biosynthetic process]], in Heart (PMID 22391854)
- Atenolol promotes the reaction [Quercetin inhibits the reaction [Isoproterenol results in decreased glutathione peroxidase activity]], in Heart (PMID 22391854)
- Atenolol results in decreased inhibitory postsynaptic potential, in CA1 Region, Hippocampal, Neurons (PMID 8577400)
- Atenolol promotes the reaction [Quercetin inhibits the reaction [Isoproterenol results in increased lipid catabolic process]], in Heart (PMID 22391854)
- Atenolol inhibits the reaction [Thyroxine results in increased lipid oxidation], in Heart (PMID 2575990)
- Atenolol inhibits the reaction [[NADP co-treated with adenosine diphosphate-ferric chelate] results in increased membrane lipid catabolic process], in Microsomes, Liver (PMID 7767939)
- [Atenolol co-treated with Urethane] results in increased regulation of blood pressure, in Blood Vessels (PMID 2900909)
- Atenolol inhibits the reaction [Isoproterenol results in decreased regulation of blood pressure], in Cardiovascular System (PMID 10556671)
- Atenolol results in decreased regulation of blood pressure, in Cardiovascular System (PMID 16150466, 9300315)
- Atenolol inhibits the reaction [2-(4-(2-carboxyethyl)phenethylamino)-5'-N-ethylcarboxamidoadenosine results in increased regulation of heart rate], in Heart (PMID 9300315)
- Atenolol inhibits the reaction [2-hexynyladenosine-5'-N-ethylcarboxamide results in increased regulation of heart rate], in Heart (PMID 9300315)
- Atenolol inhibits the reaction [Catecholamines results in increased regulation of heart rate], in Heart (PMID 10556671)
- Atenolol inhibits the reaction [Pergolide results in decreased regulation of heart rate], in Heart (PMID 6707926)
- Atenolol results in decreased regulation of heart rate, in Heart (PMID 9300315)
- Atenolol results in decreased regulation of heart rate, in Cardiovascular System (PMID 16150466)
- Atenolol inhibits the reaction [Particulate Matter results in increased response to oxidative stress], in Cardiovascular System (PMID 16005153)
- Atenolol promotes the reaction [Quercetin inhibits the reaction [Isoproterenol results in decreased superoxide dismutase activity]], in Heart (PMID 22391854)
- Atenolol promotes the reaction [Cocaine results in increased vasoconstriction], in Cardiovascular System (PMID 12730277)
